Curated chemical-gene interactions, Comparative Toxicogenomics Database (part 23 of 27)
Organism: Mus musculus

- [the compound deficiency co-treated with Choline deficiency co-treated with Folic Acid deficiency] results in increased expression of SVEP1 mRNA (PMID 20938992)
- [the compound deficiency co-treated with Choline deficiency co-treated with Folic Acid deficiency] results in increased methylation of and results in decreased expression of SVIL (PMID 20938992)
- [the compound deficiency co-treated with Choline deficiency co-treated with Folic Acid deficiency] results in increased methylation of SVIL gene (PMID 20938992)
- [the compound deficiency co-treated with Choline deficiency co-treated with Folic Acid deficiency] results in decreased methylation of SYF2 gene (PMID 20938992)
- [the compound deficiency co-treated with Choline deficiency co-treated with Folic Acid deficiency] results in increased methylation of SYN2 gene (PMID 20938992)
- [the compound deficiency co-treated with Choline deficiency co-treated with Folic Acid deficiency] results in increased expression of SYN3 mRNA (PMID 20938992)
- [the compound deficiency co-treated with Choline deficiency co-treated with Folic Acid deficiency] results in decreased methylation of and results in increased expression of SYNCRIP (PMID 20938992)
- [the compound deficiency co-treated with Choline deficiency co-treated with Folic Acid deficiency] results in decreased methylation of SYNCRIP gene (PMID 20938992)
- [the compound deficiency co-treated with Choline deficiency co-treated with Folic Acid deficiency] results in increased expression of SYNCRIP mRNA (PMID 20938992)
- [the compound deficiency co-treated with Choline deficiency co-treated with Folic Acid deficiency] results in decreased methylation of and results in increased expression of SYNGR1 (PMID 20938992)
- [the compound deficiency co-treated with Choline deficiency co-treated with Folic Acid deficiency] results in decreased methylation of SYNGR1 gene (PMID 20938992)
- [the compound deficiency co-treated with Choline deficiency co-treated with Folic Acid deficiency] results in increased expression of SYNGR1 mRNA (PMID 20938992)
- [the compound deficiency co-treated with Choline deficiency co-treated with Folic Acid deficiency] results in increased expression of SYNM mRNA (PMID 20938992)
- [the compound deficiency co-treated with Choline deficiency co-treated with Folic Acid deficiency] results in increased expression of SYNPO mRNA (PMID 20938992)
- [the compound deficiency co-treated with Choline deficiency co-treated with Folic Acid deficiency] results in decreased methylation of SYP gene (PMID 20938992)
- [the compound deficiency co-treated with Choline deficiency co-treated with Folic Acid deficiency] results in decreased methylation of SYPL2 gene (PMID 20938992)
- [the compound deficiency co-treated with Choline deficiency co-treated with Folic Acid deficiency] results in increased expression of SYT12 mRNA (PMID 20938992)
- [the compound deficiency co-treated with Choline deficiency co-treated with Folic Acid deficiency] results in increased methylation of SYT7 gene (PMID 20938992)
- [the compound deficiency co-treated with Choline deficiency co-treated with Folic Acid deficiency] results in increased expression of SYT9 mRNA (PMID 20938992)
- [the compound deficiency co-treated with Choline deficiency co-treated with Folic Acid deficiency] results in increased expression of SYTL2 mRNA (PMID 20938992)
- [the compound deficiency co-treated with Choline deficiency co-treated with Folic Acid deficiency] results in increased methylation of SYVN1 gene (PMID 20938992)
- [the compound deficiency co-treated with Choline deficiency co-treated with Folic Acid deficiency] results in decreased methylation of T gene (PMID 20938992)
- [the compound deficiency co-treated with Choline deficiency co-treated with Folic Acid deficiency] results in increased expression of TAC4 mRNA (PMID 20938992)
- [the compound deficiency co-treated with Choline deficiency co-treated with Folic Acid deficiency] results in increased methylation of TACC3 gene (PMID 20938992)
- [the compound deficiency co-treated with Choline deficiency co-treated with Folic Acid deficiency] results in increased expression of TACSTD2 mRNA (PMID 20938992)
- [the compound deficiency co-treated with Choline deficiency co-treated with Folic Acid deficiency] results in decreased methylation of TAF1 gene (PMID 20938992)
- [the compound deficiency co-treated with Choline deficiency co-treated with Folic Acid deficiency] results in increased expression of TAF1C mRNA (PMID 20938992)
- [the compound deficiency co-treated with Choline deficiency co-treated with Folic Acid deficiency] results in increased methylation of TAF1C gene (PMID 20938992)
- [the compound deficiency co-treated with Choline deficiency co-treated with Folic Acid deficiency] results in decreased methylation of TAF6L gene (PMID 20938992)
- [the compound deficiency co-treated with Choline deficiency co-treated with Folic Acid deficiency] results in increased methylation of TAF9B gene (PMID 20938992)
- [the compound deficiency co-treated with Choline deficiency co-treated with Folic Acid deficiency] results in increased expression of TAGLN mRNA (PMID 20938992)
- [the compound deficiency co-treated with Choline deficiency co-treated with Folic Acid deficiency] results in decreased methylation of and results in increased expression of TAGLN2 (PMID 20938992)
- [the compound deficiency co-treated with Choline deficiency co-treated with Folic Acid deficiency] results in decreased methylation of TAGLN2 gene (PMID 20938992)
- [the compound deficiency co-treated with Choline deficiency co-treated with Folic Acid deficiency] results in increased expression of TAGLN2 mRNA (PMID 20938992)
- [the compound deficiency co-treated with Choline deficiency co-treated with Folic Acid deficiency] results in decreased methylation of TAOK1 gene (PMID 20938992)
- [the compound deficiency co-treated with Choline deficiency co-treated with Folic Acid deficiency] results in increased methylation of TAP2 gene (PMID 20938992)
- [the compound deficiency co-treated with Choline deficiency co-treated with Folic Acid deficiency] results in decreased methylation of TAPBP gene (PMID 20938992)
- [the compound deficiency co-treated with Choline deficiency co-treated with Folic Acid deficiency] results in decreased methylation of TAPT1 gene (PMID 20938992)
- [the compound deficiency co-treated with Choline deficiency co-treated with Folic Acid deficiency] results in decreased expression of TARS3 mRNA (PMID 20938992)
- [the compound deficiency co-treated with Choline deficiency co-treated with Folic Acid deficiency] results in increased expression of TBC1D1 mRNA (PMID 20938992)
- [the compound deficiency co-treated with Choline deficiency co-treated with Folic Acid deficiency] results in decreased methylation of TBC1D10A gene (PMID 20938992)
- [the compound deficiency co-treated with Choline deficiency co-treated with Folic Acid deficiency] results in decreased methylation of TBC1D12 gene (PMID 20938992)
- [the compound deficiency co-treated with Choline deficiency co-treated with Folic Acid deficiency] results in increased methylation of TBC1D2 gene (PMID 20938992)
- [the compound deficiency co-treated with Choline deficiency co-treated with Folic Acid deficiency] results in increased methylation of TBC1D24 gene (PMID 20938992)
- [the compound deficiency co-treated with Choline deficiency co-treated with Folic Acid deficiency] results in increased expression of TBC1D31 mRNA (PMID 20938992)
- [the compound deficiency co-treated with Choline deficiency co-treated with Folic Acid deficiency] results in increased methylation of TBC1D5 gene (PMID 20938992)
- [the compound deficiency co-treated with Choline deficiency co-treated with Folic Acid deficiency] results in increased methylation of TBC1D9 gene (PMID 20938992)
- [the compound deficiency co-treated with Choline deficiency co-treated with Folic Acid deficiency] results in increased methylation of TBCB gene (PMID 20938992)
- [the compound deficiency co-treated with Choline deficiency co-treated with Folic Acid deficiency] results in increased methylation of TBCC gene (PMID 20938992)
- [the compound deficiency co-treated with Choline deficiency co-treated with Folic Acid deficiency] results in increased expression of TBX1 mRNA (PMID 20938992)
- [the compound deficiency co-treated with Choline deficiency co-treated with Folic Acid deficiency] results in increased methylation of TBX2 gene (PMID 20938992)
- [the compound deficiency co-treated with Choline deficiency co-treated with Folic Acid deficiency] results in increased methylation of TBX20 gene (PMID 20938992)
- [the compound deficiency co-treated with Choline deficiency co-treated with Folic Acid deficiency] results in increased expression of TBXAS1 mRNA (PMID 20938992)
- [the compound deficiency co-treated with Choline deficiency co-treated with Folic Acid deficiency] results in decreased methylation of and results in increased expression of TCEA2 (PMID 20938992)
- [the compound deficiency co-treated with Choline deficiency co-treated with Folic Acid deficiency] results in decreased methylation of TCEA2 gene (PMID 20938992)
- [the compound deficiency co-treated with Choline deficiency co-treated with Folic Acid deficiency] results in increased expression of TCEA2 mRNA (PMID 20938992)
- [the compound deficiency co-treated with Choline deficiency co-treated with Folic Acid deficiency] results in increased expression of TCEAL8 mRNA (PMID 20938992)
- [the compound deficiency co-treated with Choline deficiency co-treated with Folic Acid deficiency] results in increased expression of TCEAL9 mRNA (PMID 20938992)
- [the compound deficiency co-treated with Choline deficiency co-treated with Folic Acid deficiency] results in increased methylation of TCERG1 gene (PMID 20938992)
- [the compound deficiency co-treated with Choline deficiency co-treated with Folic Acid deficiency] results in decreased methylation of and results in increased expression of TCF21 (PMID 20938992)
- [the compound deficiency co-treated with Choline deficiency co-treated with Folic Acid deficiency] results in decreased methylation of TCF21 gene (PMID 20938992)
- [the compound deficiency co-treated with Choline deficiency co-treated with Folic Acid deficiency] results in increased expression of TCF21 mRNA (PMID 20938992)
- [the compound deficiency co-treated with Choline deficiency co-treated with Folic Acid deficiency] results in increased expression of TCF23 mRNA (PMID 20938992)
- [the compound deficiency co-treated with Choline deficiency co-treated with Folic Acid deficiency] results in increased methylation of TCF7 gene (PMID 20938992)
- [the compound deficiency co-treated with Choline deficiency co-treated with Folic Acid deficiency] results in decreased expression of TCF7L2 mRNA (PMID 20938992)
- [the compound deficiency co-treated with Choline deficiency co-treated with Folic Acid deficiency] results in decreased methylation of TCF7L2 gene (PMID 20938992)
- [the compound deficiency co-treated with Choline deficiency co-treated with Folic Acid deficiency] results in increased methylation of TCFAP2B gene (PMID 20938992)
- [the compound deficiency co-treated with Choline deficiency co-treated with Folic Acid deficiency] results in decreased expression of TCP10C mRNA (PMID 20938992)
- [the compound deficiency co-treated with Choline deficiency co-treated with Folic Acid deficiency] results in increased expression of TCP11L1 mRNA (PMID 20938992)
- [the compound deficiency co-treated with Choline deficiency] results in increased expression of TDG mRNA (PMID 25690533)
- [the compound deficiency co-treated with Choline deficiency] results in increased expression of TDG protein (PMID 25690533)
- [the compound deficiency co-treated with Choline deficiency co-treated with Folic Acid deficiency] results in decreased methylation of TEAD1 gene (PMID 20938992)
- [the compound deficiency co-treated with Choline deficiency co-treated with Folic Acid deficiency] results in decreased methylation of TEAD3 gene (PMID 20938992)
- [the compound deficiency co-treated with Choline deficiency co-treated with Folic Acid deficiency] results in decreased methylation of TEF gene (PMID 20938992)
- [the compound deficiency co-treated with Choline deficiency co-treated with Folic Acid deficiency] results in decreased expression of TENM3 mRNA (PMID 20938992)
- [the compound deficiency co-treated with Choline deficiency co-treated with Folic Acid deficiency] results in increased methylation of TENM3 gene (PMID 20938992)
- [the compound deficiency co-treated with Choline deficiency co-treated with Folic Acid deficiency] results in decreased methylation of and results in increased expression of TENM4 (PMID 20938992)
- [the compound deficiency co-treated with Choline deficiency co-treated with Folic Acid deficiency] results in increased expression of TENM4 mRNA (PMID 20938992)
- [the compound deficiency co-treated with Choline deficiency co-treated with Folic Acid deficiency] results in increased methylation of TENM4 gene (PMID 20938992)
- [the compound deficiency co-treated with Choline deficiency co-treated with Folic Acid deficiency] results in increased expression of TERA mRNA (PMID 20938992)
- [the compound deficiency co-treated with Choline deficiency co-treated with Folic Acid deficiency] results in decreased methylation of TERF2IP gene (PMID 20938992)
- [the compound deficiency co-treated with Choline deficiency co-treated with Folic Acid deficiency] results in increased expression of TESC mRNA (PMID 20938992)
- [the compound deficiency co-treated with Choline deficiency co-treated with Folic Acid deficiency] results in decreased expression of TESK2 mRNA (PMID 20938992)
- [the compound deficiency co-treated with Choline deficiency co-treated with Folic Acid deficiency] results in decreased expression of TESMIN mRNA (PMID 20938992)
- [the compound deficiency co-treated with Choline deficiency] results in increased expression of TET2 mRNA (PMID 25690533)
- [the compound deficiency co-treated with Choline deficiency] results in increased expression of TET3 mRNA (PMID 25690533)
- [the compound deficiency co-treated with Choline deficiency co-treated with Folic Acid deficiency] results in decreased methylation of TFAP2A gene (PMID 20938992)
- [the compound deficiency co-treated with Choline deficiency co-treated with Folic Acid deficiency] results in decreased methylation of TFAP4 gene (PMID 20938992)
- [the compound deficiency co-treated with Choline deficiency co-treated with Folic Acid deficiency] results in decreased expression of TFDP2 mRNA (PMID 20938992)
- [the compound deficiency co-treated with Choline deficiency co-treated with Folic Acid deficiency] results in increased expression of TFEC mRNA (PMID 20938992)
- [the compound deficiency co-treated with Choline deficiency co-treated with Folic Acid deficiency] results in decreased expression of TFF1 mRNA (PMID 20938992)
- [the compound deficiency co-treated with Choline deficiency co-treated with Folic Acid deficiency] results in decreased methylation of TFRC gene (PMID 20938992)
- alisol A 24-acetate inhibits the reaction [[Choline deficiency co-treated with the compound deficiency] results in increased expression of TGFB1 mRNA] (PMID 29883724)
- alisol A 24-acetate inhibits the reaction [[Choline deficiency co-treated with the compound deficiency] results in increased expression of TGFB1 protein] (PMID 29883724)
- alisol A 24-acetate inhibits the reaction [[the compound deficiency co-treated with Choline deficiency] results in increased expression of TGFB1 mRNA] (PMID 27773935)
- Bezafibrate inhibits the reaction [[Choline deficiency co-treated with the compound deficiency] results in increased expression of TGFB1 mRNA] (PMID 18513333)
- caryophyllene inhibits the reaction [[the compound deficiency co-treated with Choline deficiency] results in increased expression of TGFB1 mRNA] (PMID 29097836)
- Chenodeoxycholic Acid inhibits the reaction [alisol A 24-acetate inhibits the reaction [[Choline deficiency co-treated with the compound deficiency] results in increased expression of TGFB1 mRNA]] (PMID 29883724)
- Chenodeoxycholic Acid inhibits the reaction [[the compound deficiency co-treated with Choline deficiency] results in increased expression of TGFB1 mRNA] (PMID 27773935)
- [Choline deficiency co-treated with the compound deficiency] results in increased expression of TGFB1 mRNA (PMID 18513333, 29883724)
- [Choline deficiency co-treated with the compound deficiency] results in increased expression of TGFB1 protein (PMID 29883724)
- [Dietary Fats co-treated with Choline deficiency co-treated with the compound deficiency] results in increased expression of TGFB1 mRNA (PMID 18991162)
- [Dietary Fats co-treated with Choline deficiency co-treated with the compound deficiency] results in increased expression of TGFB1 protein (PMID 18991162)
- Fenofibrate inhibits the reaction [[the compound deficiency co-treated with Choline deficiency] results in increased expression of TGFB1 mRNA] (PMID 19593819)
- fuzheng huayu inhibits the reaction [[the compound deficiency co-treated with Choline deficiency] results in increased expression of TGFB1 mRNA] (PMID 38042390)
- [the compound deficiency co-treated with Choline deficiency co-treated with Dietary Fats] results in increased expression of TGFB1 mRNA (PMID 31678261)
- [the compound deficiency co-treated with Choline deficiency co-treated with Folic Acid deficiency] results in increased methylation of TGFB1 gene (PMID 20938992)
- [the compound deficiency co-treated with Choline deficiency] results in increased expression of TGFB1 mRNA (PMID 19593819, 27773935, 27984176)
- [the compound deficiency co-treated with Choline deficiency] results in increased expression of TGFB1 protein (PMID 30745416)
- olaparib inhibits the reaction [[the compound deficiency co-treated with Choline deficiency] results in increased expression of TGFB1 mRNA] (PMID 27984176)
- Rosiglitazone inhibits the reaction [[Dietary Fats co-treated with Choline deficiency co-treated with the compound deficiency] results in increased expression of TGFB1 mRNA] (PMID 18991162)
- Rosiglitazone inhibits the reaction [[Dietary Fats co-treated with Choline deficiency co-treated with the compound deficiency] results in increased expression of TGFB1 protein] (PMID 18991162)
- Smoke affects the reaction [[the compound deficiency co-treated with Choline deficiency co-treated with Dietary Fats] results in increased expression of TGFB1 mRNA] (PMID 31678261)
- tianhuang inhibits the reaction [[the compound deficiency co-treated with Choline deficiency] results in increased expression of TGFB1 mRNA] (PMID 38042390)
- [the compound deficiency co-treated with Choline deficiency co-treated with Folic Acid deficiency] results in increased expression of TGFB1I1 mRNA (PMID 20938992)
- [the compound deficiency co-treated with Choline deficiency] results in increased expression of TGFB2 mRNA (PMID 22915297)
- Quercetin inhibits the reaction [[the compound deficiency co-treated with Choline deficiency] results in increased expression of TGFB2 mRNA] (PMID 22915297)
- [the compound deficiency co-treated with Choline deficiency co-treated with Folic Acid deficiency] results in increased expression of TGFB3 mRNA (PMID 20938992)
- [the compound deficiency co-treated with Choline deficiency co-treated with Folic Acid deficiency] results in increased expression of TGFBI mRNA (PMID 20938992)
- [the compound deficiency co-treated with Choline deficiency co-treated with Folic Acid deficiency] results in increased methylation of TGFBR3 gene (PMID 20938992)
- [the compound deficiency co-treated with Choline deficiency co-treated with Folic Acid deficiency] results in increased expression of TGFBRAP1 mRNA (PMID 20938992)
- [the compound deficiency co-treated with Choline deficiency co-treated with Folic Acid deficiency] results in decreased methylation of TGIF1 gene (PMID 20938992)
- [the compound deficiency co-treated with Choline deficiency co-treated with Folic Acid deficiency] results in increased expression of TGIF2 mRNA (PMID 20938992)
- [the compound deficiency co-treated with Choline deficiency co-treated with Folic Acid deficiency] results in increased methylation of TGIF2 gene (PMID 20938992)
- [the compound deficiency co-treated with Choline deficiency co-treated with Folic Acid deficiency] results in decreased methylation of THAP1 gene (PMID 20938992)
- [3,4,5,3',4'-pentachlorobiphenyl co-treated with the compound deficiency co-treated with Choline deficiency] results in increased expression of THBD protein (PMID 28973532)
- [the compound deficiency co-treated with Choline deficiency co-treated with aroclor 1260] results in increased expression of THBD protein (PMID 28163111)
- [the compound deficiency co-treated with Choline deficiency co-treated with Folic Acid deficiency] results in increased expression of THBD mRNA (PMID 20938992)
- [the compound deficiency co-treated with Choline deficiency co-treated with Folic Acid deficiency] results in increased expression of THBS1 mRNA (PMID 20938992)
- [the compound deficiency co-treated with Choline deficiency co-treated with Folic Acid deficiency] results in increased expression of THBS2 mRNA (PMID 20938992)
- [the compound deficiency co-treated with Choline deficiency co-treated with Folic Acid deficiency] results in increased expression of THBS3 mRNA (PMID 20938992)
- [the compound deficiency co-treated with Choline deficiency co-treated with Folic Acid deficiency] results in decreased methylation of THG1L gene (PMID 20938992)
- [the compound deficiency co-treated with Choline deficiency co-treated with Folic Acid deficiency] results in decreased methylation of THNSL1 gene (PMID 20938992)
- [the compound deficiency co-treated with Choline deficiency co-treated with Folic Acid deficiency] results in increased methylation of THRAP3 gene (PMID 20938992)
- [the compound deficiency co-treated with Choline deficiency co-treated with Folic Acid deficiency] results in decreased expression of THRB mRNA (PMID 20938992)
- [Choline deficiency co-treated with Folic Acid deficiency co-treated with the compound deficiency] results in decreased expression of THRSP mRNA (PMID 29127188)
- [the compound deficiency co-treated with Choline deficiency co-treated with Folic Acid deficiency] results in decreased expression of THSD1 mRNA (PMID 20938992)
- [the compound deficiency co-treated with Choline deficiency co-treated with Folic Acid deficiency] results in increased expression of THSD4 mRNA (PMID 20938992)
- [the compound deficiency co-treated with Choline deficiency co-treated with Folic Acid deficiency] results in decreased expression of THTPA mRNA (PMID 20938992)
- [the compound deficiency co-treated with Choline deficiency co-treated with Folic Acid deficiency] results in increased methylation of TIAL1 gene (PMID 20938992)
- [the compound deficiency co-treated with Choline deficiency co-treated with Folic Acid deficiency] results in decreased expression of TIGD5 mRNA (PMID 20938992)
- [the compound deficiency co-treated with Choline deficiency co-treated with Folic Acid deficiency] results in increased methylation of and results in decreased expression of TIGD5 (PMID 20938992)
- [the compound deficiency co-treated with Choline deficiency co-treated with Folic Acid deficiency] results in increased methylation of TIGD5 gene (PMID 20938992)
- [the compound deficiency co-treated with Choline deficiency co-treated with Folic Acid deficiency] results in increased methylation of TIMELESS gene (PMID 20938992)
- [the compound deficiency co-treated with Choline deficiency co-treated with Folic Acid deficiency] results in increased methylation of TIMM8A1 gene (PMID 20938992)
- [the compound deficiency co-treated with Choline deficiency co-treated with Folic Acid deficiency] results in decreased expression of TIMM9 mRNA (PMID 20938992)
- [3,4,5,3',4'-pentachlorobiphenyl co-treated with the compound deficiency co-treated with Choline deficiency] results in increased expression of TIMP1 mRNA (PMID 28973532)
- 3,4,5,3',4'-pentachlorobiphenyl promotes the reaction [[the compound deficiency co-treated with Choline deficiency] results in increased expression of TIMP1 mRNA] (PMID 28163111)
- 5-(3-methoxy-5-(4-methoxystyryl)phenoxy)-2,2-dimethylpentanoic acid analog inhibits the reaction [[the compound deficiency co-treated with Choline deficiency] results in increased expression of TIMP1 mRNA] (PMID 30745416)
- 5-(3-methoxy-5-(4-methoxystyryl)phenoxy)-2,2-dimethylpentanoic acid analog inhibits the reaction [[the compound deficiency co-treated with Choline deficiency] results in increased expression of TIMP1 protein] (PMID 30745416)
- alisol A 24-acetate inhibits the reaction [[Choline deficiency co-treated with the compound deficiency] results in increased expression of TIMP1 mRNA] (PMID 29883724)
- alisol A 24-acetate inhibits the reaction [[the compound deficiency co-treated with Choline deficiency] results in increased expression of TIMP1 mRNA] (PMID 27773935)
- Bezafibrate inhibits the reaction [[Choline deficiency co-treated with the compound deficiency] results in increased expression of TIMP1 mRNA] (PMID 18513333)
- Chenodeoxycholic Acid affects the reaction [alisol A 24-acetate inhibits the reaction [[Choline deficiency co-treated with the compound deficiency] results in increased expression of TIMP1 mRNA]] (PMID 29883724)
- Chenodeoxycholic Acid inhibits the reaction [[the compound deficiency co-treated with Choline deficiency] results in increased expression of TIMP1 mRNA] (PMID 27773935)
- [Choline deficiency co-treated with the compound deficiency] results in increased expression of TIMP1 mRNA (PMID 18513333, 29883724)
- Fenofibrate inhibits the reaction [[the compound deficiency co-treated with Choline deficiency] results in increased expression of TIMP1 mRNA] (PMID 19593819)
- [the compound deficiency co-treated with Choline deficiency co-treated with aroclor 1260] results in increased expression of TIMP1 mRNA (PMID 28163111)
- [the compound deficiency co-treated with Choline deficiency co-treated with Dietary Fats] results in increased expression of TIMP1 mRNA (PMID 31678261)
- [the compound deficiency co-treated with Choline deficiency co-treated with Folic Acid deficiency] results in increased expression of TIMP1 mRNA (PMID 20938992)
- [the compound deficiency co-treated with Choline deficiency] results in increased expression of TIMP1 mRNA (PMID 19593819, 20697377, 22915297)
- [the compound deficiency co-treated with Choline deficiency] results in increased expression of TIMP1 protein (PMID 30745416, 39500482)
- pirinixic acid inhibits the reaction [[the compound deficiency co-treated with Choline deficiency] results in increased expression of TIMP1 mRNA] (PMID 19593819)
- Quercetin inhibits the reaction [[the compound deficiency co-treated with Choline deficiency] results in increased expression of TIMP1 mRNA] (PMID 22915297)
- Smoke affects the reaction [[the compound deficiency co-treated with Choline deficiency co-treated with Dietary Fats] results in increased expression of TIMP1 mRNA] (PMID 31678261)
- Ursolic Acid inhibits the reaction [[the compound deficiency co-treated with Choline deficiency] results in increased expression of TIMP1 mRNA] (PMID 39500482)
- Ursolic Acid inhibits the reaction [[the compound deficiency co-treated with Choline deficiency] results in increased expression of TIMP1 protein] (PMID 39500482)
- Bezafibrate inhibits the reaction [[Choline deficiency co-treated with the compound deficiency] results in increased expression of TIMP2 mRNA] (PMID 18513333)
- [Choline deficiency co-treated with the compound deficiency] results in increased expression of TIMP2 mRNA (PMID 18513333)
- [the compound deficiency co-treated with Choline deficiency co-treated with Folic Acid deficiency] results in increased expression of TIMP2 mRNA (PMID 20938992)
- [the compound deficiency co-treated with Choline deficiency] results in increased expression of TIMP2 mRNA (PMID 39500482)
- [the compound deficiency co-treated with Choline deficiency co-treated with Folic Acid deficiency] results in decreased methylation of TIPIN gene (PMID 20938992)
- [the compound deficiency co-treated with Choline deficiency co-treated with Folic Acid deficiency] results in decreased methylation of TIRAP gene (PMID 20938992)
- [the compound deficiency co-treated with Choline deficiency co-treated with Dietary Fats] promotes the reaction [cyanoginosin LR results in decreased expression of TJP1 protein] (PMID 34416350)
- [the compound deficiency co-treated with Choline deficiency co-treated with Folic Acid deficiency] results in decreased methylation of and results in increased expression of TKT (PMID 20938992)
- [the compound deficiency co-treated with Choline deficiency co-treated with Folic Acid deficiency] results in decreased methylation of TKT gene (PMID 20938992)
- [the compound deficiency co-treated with Choline deficiency co-treated with Folic Acid deficiency] results in increased expression of TKT mRNA (PMID 20938992)
- [the compound deficiency co-treated with Choline deficiency co-treated with Folic Acid deficiency] results in decreased methylation of TLCD4 gene (PMID 20938992)

Compound: Methionine (MeSH D008715)
